Caption: . Hyaluronan pathway.
Paper: Growth Promoting Effect of Hyaluronan Synthesis Promoting Substances on Japanese Eel Leptocephali. Yutaka Kawakami, et al. PLoS One. 2014;9(6):e98688. PMC4045826, Figure 8
Pathway figure: Growth Promoting Effect of Hyaluronan Synthesis Promoting Substances on Japanese Eel Leptocephali
